Organism: Homo sapiens
Source: DisGeNet, disease

Members (6):
1. ABAT, CHST14, KANSL1, LETM1, MECP2, RRM2B

Category: Neonatal Hypotonia